JWS Online model dupreez1-user-2

 Edit

dupreez1

mmol

min

L

mM

From steady-state to synchronized yeast glycolytic oscillations I: model construction.

  • Franco B du Preez
  • David D van Niekerk
  • Bob Kooi
  • Johann M Rohwer
  • Jacky L Snoep
FEBS J. 2012; 279 (16): 2810-2822
Abstract
UNLABELLED: An existing detailed kinetic model for the steady-state behavior of yeast glycolysis was tested for its ability to simulate dynamic behavior. Using a small subset of experimental data, the original model was adapted by adjusting its parameter values in three optimization steps. Only small adaptations to the original model were required for realistic simulation of experimental data for limit-cycle oscillations. The greatest changes were required for parameter values for the phosphofructokinase reaction. The importance of ATP for the oscillatory mechanism and NAD(H) for inter-and intra-cellular communications and synchronization was evident in the optimization steps and simulation experiments. In an accompanying paper [du Preez F et al. (2012) FEBS J279, 2823-2836], we validate the model for a wide variety of experiments on oscillatory yeast cells. The results are important for re-use of detailed kinetic models in modular modeling approaches and for approaches such as that used in the Silicon Cell initiative.
DATABASE: The mathematical models described here have been submitted to the JWS Online Cellular Systems Modelling Database and can be accessed at http://jjj.biochem.sun.ac.za/database/dupreez/index.html.

0.001 mole
1.0 litre
0.001 mole litre^(-1.0)
60.0 second
Compartments (id, dimensions, size)
default_compartment 3.0 1.0 L
Species (id, initial quantity, compartment)
ACE 0.0320190578411128 mmol/L
ADP 1.0419077376654 mmol/L
AMP 0.169126793522056 mmol/L
ATP 2.88896546881255 mmol/L
BPG 0.000272378466415018 mmol/L
F16P 5.12303060629701 mmol/L
F6P 1.35316959717949 mmol/L
G3P 1.51464838664408 mmol/L
G6P 5.23300353550081 mmol/L
GLCi 0.0264527982731908 mmol/L
NAD 1.01975659448225 mmol/L
NADH 0.570243405517748 mmol/L
P2G 0.0219411145027765 mmol/L
P3G 0.182294273856502 mmol/L
PEP 0.0180777173496713 mmol/L
PYR 2.26719823411809 mmol/L
TRIO 2.65068578040418 mmol/L

Reactions (id, equation, then rate law)
v_ADH ACE + NADH = NAD

-(VmADH * (ETOH * NAD - ACE * NADH / KeqADH) / (KiADHNAD * KmADHETOH * (1 + ETOH * KmADHNAD / (KiADHNAD * KmADHETOH) + KmADHNADH * ACE / (KiADHNADH * KmADHACE) + NAD / KiADHNAD + ETOH * NAD / (KiADHNAD * KmADHETOH) + ETOH * ACE * NAD / (KiADHACE * KiADHNAD * KmADHETOH) + KmADHNADH * ACE * NAD / (KiADHNAD * KiADHNADH * KmADHACE) + NADH / KiADHNADH + ETOH * KmADHNAD * NADH / (KiADHNAD * KiADHNADH * KmADHETOH) + ACE * NADH / (KiADHNADH * KmADHACE) + ETOH * ACE * NADH / (KiADHETOH * KiADHNADH * KmADHACE))))
v_AK {2.0}ADP = AMP + ATP

133.333 * (pow(ADP, 2) - AMP * ATP / KeqAK)
v_ALD F16P = {2.0}TRIO

VmALD * (F16P - KeqTPI * pow(TRIO, 2) / (KeqALD * pow(1 + KeqTPI, 2))) / (KmALDF16P * (1 + F16P / KmALDF16P + TRIO / ((1 + KeqTPI) * KmALDDHAP) + KeqTPI * TRIO / ((1 + KeqTPI) * KmALDGAP) + KeqTPI * F16P * TRIO / ((1 + KeqTPI) * KmALDF16P * KmALDGAPi) + KeqTPI * pow(TRIO, 2) / (pow(1 + KeqTPI, 2) * KmALDDHAP * KmALDGAP)))
v_ATP ATP = ADP

KATPASE * pow(ATP, nATP) / (pow(KmATP, nATP) + pow(ATP, nATP))
v_ENO P2G = PEP

VmENO * (P2G - PEP / KeqENO) / (KmENOP2G * (1 + P2G / KmENOP2G + PEP / KmENOPEP))
v_G3PA G3P = ∅

VmG3PA * G3P / (KmG3PAG3P * (1 + Phi / KmG3PAPhi) * (1 + G3P / KmG3PAG3P))
v_G3PDH NADH + TRIO = G3P + NAD

VmG3PDH * (-(G3P * NAD / KeqG3PDH) + NADH * TRIO / (1 + KeqTPI)) / (KmG3PDHDHAP * KmG3PDHNADH * (1 + ADP / KmG3PDHADP + ATP / KmG3PDHATP + F16P / KmG3PDHF16P) * (1 + NAD / KmG3PDHNAD + NADH / KmG3PDHNADH) * (1 + G3P / KmG3PDHG3P + TRIO / ((1 + KeqTPI) * KmG3PDHDHAP)))
v_GAPDH v_GAPDH NAD + TRIO = BPG + NADH

(-(VmGAPDHf * BPG * NADH / (KeqGAPDH * KmGAPDHGAP * KmGAPDHNAD)) + KeqTPI * VmGAPDHf * NAD * TRIO / ((1 + KeqTPI) * KmGAPDHGAP * KmGAPDHNAD)) / ((1 + NAD / KmGAPDHNAD + NADH / KmGAPDHNADH) * (1 + BPG / KmGAPDHBPG + KeqTPI * TRIO / ((1 + KeqTPI) * KmGAPDHGAP)))
v_GLK ATP + GLCi = ADP + G6P

VmGLK * (-(ADP * G6P / KeqGLK) + ATP * GLCi) / (KmGLKATP * KmGLKGLCi * (1 + ADP / KmGLKADP + ATP / KmGLKATP) * (1 + G6P / KmGLKG6P + GLCi / KmGLKGLCi))
v_GLT ∅ = GLCi

VmGLT * (GLCo - GLCi / KeqGLT) / (KmGLTGLCo * (1 + GLCo / KmGLTGLCo + GLCi / KmGLTGLCi + alpha * GLCo * GLCi / (KmGLTGLCi * KmGLTGLCo)))
v_GLYCO ATP + G6P = ADP

KGLYCOGEN * ATP * G6P
v_PDC PYR = ACE

VmPDC * pow(PYR, nPDC) / (pow(KmPDCPYR, nPDC) * (1 + pow(PYR, nPDC) / pow(KmPDCPYR, nPDC)))
v_PFK ATP + F6P = ADP + F16P

gR * VmPFK * ATP * F6P * (1 + ATP / KmPFKATP + F6P / KmPFKF6P + gR * ATP * F6P / (KmPFKATP * KmPFKF6P)) / (KmPFKATP * KmPFKF6P * (L0 * pow(1 + CPFKAMP * AMP / KPFKAMP, 2) * pow(1 + CiPFKATP * ATP / KiPFKATP, 2) * pow(1 + CPFKATP * ATP / KmPFKATP, 2) * pow(1 + CPFKF26BP * F26BP / KPFKF26BP + CPFKF16BP * F16P / KPFKF16BP, 2) / (pow(1 + AMP / KPFKAMP, 2) * pow(1 + ATP / KiPFKATP, 2) * pow(1 + F26BP / KPFKF26BP + F16P / KPFKF16BP, 2)) + pow(1 + ATP / KmPFKATP + F6P / KmPFKF6P + gR * ATP * F6P / (KmPFKATP * KmPFKF6P), 2)))
v_PGI G6P = F6P

VmPGI * (-(F6P / KeqPGI) + G6P) / (KmPGIG6P * (1 + F6P / KmPGIF6P + G6P / KmPGIG6P))
v_PGK ADP + BPG = ATP + P3G

VmPGK * (KeqPGK * ADP * BPG - ATP * P3G) / (KmPGKATP * KmPGKP3G * (1 + ADP / KmPGKADP + ATP / KmPGKATP) * (1 + BPG / KmPGKBPG + P3G / KmPGKP3G))
v_PGM P3G = P2G

VmPGM * (-(P2G / KeqPGM) + P3G) / (KmPGMP3G * (1 + P2G / KmPGMP2G + P3G / KmPGMP3G))
v_PYK ADP + PEP = ATP + PYR

VmPYK * (ADP * PEP - ATP * PYR / KeqPYK) / (KmPYKADP * KmPYKPEP * (1 + ADP / KmPYKADP + ATP / KmPYKATP) * (1 + PEP / KmPYKPEP + PYR / KmPYKPYR))
v_SUC {2.0}ACE + {3.0}NAD + {4.0}ATP = {3.0}NADH + {4.0}ADP

KSUCC * ACE
v_Treha ATP + {2.0}G6P = ADP

KTREHALOSE * ATP * G6P

Global parameters

Id Value
CPFKAMP 0.0845
CPFKATP 3.0
CPFKF16BP 0.397
CPFKF26BP 0.0174
CiPFKATP 100.0
ETOH 50.0
EXTERNAL 0.0
F26BP 0.02
GLCo 50.0
KATPASE 93.1853
KGLYCOGEN 2.376965061
KPFKAMP 0.0995
KPFKF16BP 0.111
KPFKF26BP 0.000682
KSUCC 21.4
KTREHALOSE 0.9507860244
KeqADH 0.000069
KeqAK 0.45
KeqALD 0.069
KeqENO 6.7
KeqG3PDH 4300.0
KeqGAPDH 0.00562639062770364
KeqGLK 3800.0
KeqGLT 1.0
KeqPGI 0.314
KeqPGK 3200.0
KeqPGM 0.19
KeqPYK 6500.0
KeqTPI 0.045
KiADHACE 1.1
KiADHETOH 90.0
KiADHNAD 0.92
KiADHNADH 0.031
KiPFKATP 0.65
KmADHACE 1.11
KmADHETOH 17.0
KmADHNAD 0.17
KmADHNADH 0.11
KmALDDHAP 2.4
KmALDF16P 0.3
KmALDGAP 2.0
KmALDGAPi 10.0
KmATP 0.263159506089159
KmENOP2G 0.04
KmENOPEP 0.5
KmG3PAG3P 4.21421727097407
KmG3PAPhi 0.798017147070638
KmG3PDHADP 1.60537927993171
KmG3PDHATP 0.568725492710765
KmG3PDHDHAP 0.4
KmG3PDHF16P 4.77110176421347
KmG3PDHG3P 1.088994646912
KmG3PDHNAD 0.93
KmG3PDHNADH 0.023
KmGAPDHBPG 0.0098
KmGAPDHGAP 0.21
KmGAPDHNAD 0.09
KmGAPDHNADH 0.06
KmGLKADP 0.23
KmGLKATP 0.15
KmGLKG6P 30.0
KmGLKGLCi 0.08
KmGLTGLCi 1.1918
KmGLTGLCo 1.1918
KmPDCPYR 4.33
KmPFKATP 0.71
KmPFKF6P 0.1
KmPGIF6P 0.3
KmPGIG6P 1.4
KmPGKADP 0.2
KmPGKATP 0.3
KmPGKBPG 0.003
KmPGKP3G 0.53
KmPGMP2G 0.08
KmPGMP3G 1.2
KmPYKADP 0.53
KmPYKATP 1.5
KmPYKPEP 0.14
KmPYKPYR 21.0
L0 0.66
Phi 1.20470265921072
VmADH 810.0
VmALD 322.258
VmENO 365.806
VmG3PA 538.371
VmG3PDH 477.424
VmGAPDHf 1184.52
VmGLK 226.452
VmGLT 97.264
VmPDC 174.194
VmPFK 182.903
VmPGI 339.677
VmPGK 1306.45
VmPGM 2525.81
VmPYK 1088.71
alpha 0.91
gR 5.12
nATP 1.0
nPDC 1.9

Local parameters

Id Value Reaction

Assignment rules

Rate rules

Algebraic rules

Trigger Assignments